MNXR156314: Release of 1-hydroxy S-ibuprofen-glucuronide into hepatic vein

Reaction: 1-hydroxy S-ibuprofen-glucuronide [side 1] = 1-hydroxy S-ibuprofen-glucuronide [side 2]
Mass and charge balanced. Transport between compartments.

The same reaction in each source database:
- BiGG 1HIBUPGLUC_Sthv (Release of 1-hydroxy S-ibuprofen-glucuronide into hepatic vein): 1-hydroxy S-ibuprofen-glucuronide [extracellular] = 1-hydroxy S-ibuprofen-glucuronide [cytosol]
- BiGG 1HIBUPGLUitr: 1-hydroxy S-ibuprofen-glucuronide [cytosol] = 1-hydroxy S-ibuprofen-glucuronide [endoplasmic reticulum]
- BiGG EX_1hibupglu__S_e (Exchange reaction for 1-hydroxy S-ibuprofen-glucuronide in hepatic vein): 1-hydroxy S-ibuprofen-glucuronide [model boundary] = 1-hydroxy S-ibuprofen-glucuronide [extracellular]
